ModelSEED model template for mycobacteria. Each reaction is followed by the functional roles that bring it into a model.

ATP + D-Glucose <=> ADP + H+ + D-glucose-6-phosphate (rxn00216; conditional)
  requires: Glucokinase (EC 2.7.1.2) OR Hexokinase (EC 2.7.1.1)
H+ + Glucose-1-phosphate + TTP <=> PPi + dTDPglucose (rxn01675; conditional)
  requires: Glucose-1-phosphate thymidylyltransferase (EC 2.7.7.24)
dTDPglucose => H2O + dTDP-4-oxo-6-deoxy-D-glucose (rxn01997; conditional)
  requires: dTDP-glucose 4,6-dehydratase (EC 4.2.1.46)
dTDP-4-oxo-6-deoxy-D-glucose <=> dTDP-4-oxo-L-rhamnose (rxn02000; conditional)
  requires: dTDP-4-dehydrorhamnose 3,5-epimerase (EC 5.1.3.13)
NADP + dTDP-rhamnose <=> NADPH + H+ + dTDP-4-oxo-L-rhamnose (rxn02003; conditional)
  requires: dTDP-4-dehydrorhamnose reductase (EC 1.1.1.133)
Pyruvate + 1D-1-Guanidino-3-amino-1,3-dideoxy-scyllo-inositol <=> L-Alanine + 1D-1-Guanidino-1-deoxy-3-dehydro-scyllo-inositol (rxn02502; conditional)
dTDP-rhamnose <=> dTDP-L-dihydrostreptose (rxn03805; gapfilling)
Streptidine 6-phosphate + dTDP-L-dihydrostreptose <=> H+ + dTDP + O-1,4-alpha-L-Dihydrostreptosyl-streptidine 6-phosphate (rxn02947; conditional)
O-1,4-alpha-L-Dihydrostreptosyl-streptidine 6-phosphate + NDP-N-methyl-L-glucosamine <=> NDP + Dihydrostreptomycin 6-phosphate (rxn04233; gapfilling)
NADH + H+ + Streptomycin 6-phosphate <=> NAD + Dihydrostreptomycin 6-phosphate (rxn03804; gapfilling)
Glucose-1-phosphate <=> beta-D-Glucose 6-phosphate (rxn12204; gapfilling)
ATP + 1D-1-Guanidino-3-amino-1,3-dideoxy-scyllo-inositol <=> ADP + N1-Amidinostreptamine 6-phosphate (rxn14189; conditional)
L-Arginine + N1-Amidinostreptamine 6-phosphate <=> Ornithine + H+ + Streptidine 6-phosphate (rxn03836; gapfilling)
1-Guanidino-1-deoxy-scyllo-inositol => 2 H+ + 1D-1-Guanidino-1-deoxy-3-dehydro-scyllo-inositol (rxn15817; gapfilling)
ATP + Streptomycin <=> ADP + H+ + Streptomycin 6-phosphate (rxn01593; conditional)
H2O + Streptomycin 6-phosphate <=> Phosphate + Streptomycin (rxn01596; conditional)

The pathway above is Streptomycin biosynthesis.